MNXR152094: UDP-glucose:flavonol-3-O-beta-D-glucosyl-(1->2)-beta-D-glucoside 2'''-O-beta-D-glucosyltransferase

Reaction: UDP (MNXM1102128) + H(+) (MNXM1) + Flavonol 3-O-beta-D-glucosyl-(1->2)-beta-D-glucosyl-(1->2)-beta-D-glucoside (MNXM734133) = UDP-alpha-D-glucose (MNXM1364019) + Flavonol 3-O-beta-D-glucosyl-(1->2)-beta-D-glucoside (MNXM733247)
Mass and charge balanced.
Compounds:
- UDP (MNXM1102128; chebi:58223), C9H11N2O12P2, charge -3, SMILES O=C1C=CN([C@@H]2O[C@H](COP(=O)([O-])OP(=O)([O-])[O-])[C@@H](O)[C@H]2O)C(=O)N1
- H(+) (MNXM1; mnx:PROTON), H, charge 1, SMILES [H+]
- Flavonol 3-O-beta-D-glucosyl-(1->2)-beta-D-glucosyl-(1->2)-beta-D-glucoside (MNXM734133; keggC:C15582), C33H40O18, charge 0, SMILES O=C1C2=CC=CC=C2OC(C2=CC=CC=C2)=C1O[C@@H]1O[C@H](CO)[C@@H](O)[C@H](O)[C@H]1O[C@@H]1O[C@H](CO)[C@@H](O)[C@H](O)[C@H]1O[C@@H]1O[C@H](CO)[C@@H](O)[C@H](O)[C@H]1O
- UDP-alpha-D-glucose (MNXM1364019; chebi:58885), C15H22N2O17P2, charge -2, SMILES O=C1C=CN([C@@H]2O[C@H](COP(=O)([O-])OP(=O)([O-])O[C@H]3O[C@H](CO)[C@@H](O)[C@H](O)[C@H]3O)[C@@H](O)[C@H]2O)C(=O)N1
- Flavonol 3-O-beta-D-glucosyl-(1->2)-beta-D-glucoside (MNXM733247; keggC:C15581), C27H30O13, charge 0, SMILES O=C1C2=CC=CC=C2OC(C2=CC=CC=C2)=C1O[C@@H]1O[C@H](CO)[C@@H](O)[C@H](O)[C@H]1O[C@@H]1O[C@H](CO)[C@@H](O)[C@H](O)[C@H]1O
EC numbers: 2.4.1.240 (flavonol-3-O-glycoside glucosyltransferase)

The same reaction in each source database:
- KEGG R07340 (UDP-glucose:flavonol-3-O-beta-D-glucosyl-(1->2)-beta-D-glucoside 2'''-O-beta-D-glucosyltransferase): UDP-glucose + Flavonol 3-O-beta-D-glucosyl-(1->2)-beta-D-glucoside <=> UDP + Flavonol 3-O-beta-D-glucosyl-(1->2)-beta-D-glucosyl-(1->2)-beta-D-glucoside
- ModelSEED rxn05081 (UDP-glucose:flavonol-3-O-beta-D-glucosyl-(1->2)-beta-D-glucoside 2'''-O-beta-D-glucosyltransferase; 2'''-O-beta-D-glucosyltransferase; R07340; UDP-glucose:flavonol-3-O-beta-D-glucosyl-(1->2)-beta-D-glucoside): UDP-glucose + Flavonol 3-O-beta-D-glucosyl-(1->2)-beta-D-glucoside = UDP + Flavonol 3-O-beta-D-glucosyl-(1->2)-beta-D-glucosyl-(1->2)-beta-D-glucoside
